Organism: Drosophila ananassae (Fruit fly)

Sub-pathway: L-kynurenine from L-tryptophan
Step 1 of 2: Tryptophan 2,3-dioxygenase, gene v, UniProt B3MQP7, EC 1.13.11.11
  L-tryptophan + O2 = N-formyl-L-kynurenine [RHEA:24536]
  Cofactors: heme
  Function: Heme-dependent dioxygenase that catalyzes the oxidative cleavage of the L-tryptophan (L-Trp) pyrrole ring and converts L-tryptophan to N-formyl-L-kynurenine. Catalyzes the oxidative cleavage of the indole moiety.
  Evidence for the pathway: by sequence model

Pathway: L-tryptophan degradation via kynurenine pathway (amino-acid degradation) in Drosophila ananassae (Fruit fly).
